Organism: Homo sapiens

Regulation collected from pathway and interaction resources:
1. IKBKB (Inhibitor of nuclear factor kappa-B kinase subunit beta) acts on [this gene product] [BioGRID, HINT, HPRD, InnateDB, PhosphoPoint, PhosphoSite, Sparser, Wang; PMID 11594795, 17709380, 26649818, 33154446, 21119682, 22343828, 22522061, 32512887, 33825941, 34966378]
2. TAX1BP1 (Tax1-binding protein 1) activates [this gene product] [BioGRID, DOMINO, HINT, HPRD, HuRI, InnateDB, IntAct, Lit-BM-17, SIGNOR, SPIKE; PMID 34454289, 11389905, 10435631, 18239685, 18246070, 30561431, 33961781, 32296183, 23018911, 20599425]
3. RIPK1 (Receptor-interacting serine/threonine-protein kinase 1) acts on [this gene product] [CancerCellMap, HINT, HPRD, InnateDB, NetPath, PhosphoPoint; PMID 15258597, 17703191, 18246070, 22585859, 30561431, 20448643]
4. TNF (Tumor necrosis factor) activates [this gene product] [Cui2007, HINT, Sparser, Wang; PMID 22099304, 23032186, 30561431, 28724884]
5. FOXL2 (Forkhead box protein L2) activates [this gene product] [SPIKE; PMID 17360647, 19010791]
6. CHUK (Inhibitor of nuclear factor kappa-B kinase subunit alpha) acts on [this gene product] [HPRD, InnateDB, PhosphoPoint, Wang; PMID 11594795]
7. ITCH (E3 ubiquitin-protein ligase Itchy homolog) activates [this gene product] [SIGNOR; PMID 18246070]
8. NFKB1 (Nuclear factor NF-kappa-B p105 subunit) activates [this gene product] [ACSN, Wang; PMID 1332946]
9. TNFRSF1A (Tumor necrosis factor receptor superfamily member 1A) activates [this gene product] [NetPath, Wang; PMID 20448643]
10. Signalling regulators without a cited paper, each inhibits [this gene product]: PML [Wang]
11. Signalling regulators without a cited paper, each activates [this gene product]: RELA, TNFRSF8 [Wang]
12. NFKB1 complex induces transcription of [this gene product] [ExTRI, TRRUST; PMID 10807933, 11880364, 12192035, 17962196, 18042638, 19343319, 20478269, 24023826, 24039598, 24487321, 7539000]
13. NFKB1+NFKB2 complex induces transcription of [this gene product] [ExTRI, TRRUST; PMID 10807933, 11880364, 12192035, 17962196, 18042638, 19343319, 20478269, 24023826, 24039598, 24487321, 7539000]
14. NFKB1+REL complex induces transcription of [this gene product] [ExTRI, TRRUST; PMID 10807933, 11880364, 12192035, 17962196, 18042638, 19343319, 20478269, 24023826, 24039598, 24487321, 7539000]
15. NFKB1+RELA complex induces transcription of [this gene product] [ExTRI, TRRUST; PMID 10807933, 11880364, 12192035, 17962196, 18042638, 19343319, 20478269, 24023826, 24039598, 24487321, 7539000]
16. NFKB1+RELB complex induces transcription of [this gene product] [ExTRI, TRRUST; PMID 10807933, 11880364, 12192035, 17962196, 18042638, 19343319, 20478269, 24023826, 24039598, 24487321, 7539000]
17. NFKB2 complex induces transcription of [this gene product] [ExTRI, TRRUST; PMID 10807933, 11880364, 12192035, 17962196, 18042638, 19343319, 20478269, 24023826, 24039598, 24487321, 7539000]
18. NFKB2+REL complex induces transcription of [this gene product] [ExTRI, TRRUST; PMID 10807933, 11880364, 12192035, 17962196, 18042638, 19343319, 20478269, 24023826, 24039598, 24487321, 7539000]
19. NFKB2+RELA complex induces transcription of [this gene product] [ExTRI, TRRUST; PMID 10807933, 11880364, 12192035, 17962196, 18042638, 19343319, 20478269, 24023826, 24039598, 24487321, 7539000]
20. NFKB2+RELB complex induces transcription of [this gene product] [ExTRI, TRRUST; PMID 10807933, 11880364, 12192035, 17962196, 18042638, 19343319, 20478269, 24023826, 24039598, 24487321, 7539000]
21. REL complex induces transcription of [this gene product] [ExTRI, TRRUST; PMID 10807933, 11880364, 12192035, 17962196, 18042638, 19343319, 20478269, 24023826, 24039598, 24487321, 7539000]
22. RELA complex induces transcription of [this gene product] [ExTRI, TRRUST; PMID 10807933, 11880364, 12192035, 17962196, 18042638, 19343319, 20478269, 24023826, 24039598, 24487321, 7539000]
23. RELA+RELB complex induces transcription of [this gene product] [ExTRI, TRRUST; PMID 10807933, 11880364, 12192035, 17962196, 18042638, 19343319, 20478269, 24023826, 24039598, 24487321, 7539000]
24. RELB complex induces transcription of [this gene product] [ExTRI, TRRUST; PMID 10807933, 11880364, 12192035, 17962196, 18042638, 19343319, 20478269, 24023826, 24039598, 24487321, 7539000]
25. REL+RELA complex induces transcription of [this gene product] [ExTRI, TRRUST; PMID 10807933, 11880364, 12192035, 17962196, 18042638, 19343319, 20478269, 24023826, 24039598, 24487321, 7539000]
26. REL+RELB complex induces transcription of [this gene product] [ExTRI, TRRUST; PMID 10807933, 11880364, 12192035, 17962196, 18042638, 19343319, 20478269, 24023826, 24039598, 24487321, 7539000]
27. NFKB1 (Nuclear factor NF-kappa-B p105 subunit) induces transcription of [this gene product] [ARACNe-GTEx, ENCODE-proximal, FANTOM4, KEGG, TRRUST, DoRothEA confidence A; PMID 10807933, 11880364, 19343319]
28. RELA (Transcription factor p65) induces transcription of [this gene product] [FANTOM4, HOCOMOCO, IntAct, JASPAR, KEGG, ReMap, TRRUST, DoRothEA confidence A; PMID 10807933, 11880364, 19343319]
29. AR (Androgen receptor) regulates transcription of [this gene product] [HTRIdb; PMID 20610535]
30. EPAS1 (Endothelial PAS domain-containing protein 1) regulates transcription of [this gene product] [PAZAR; PMID 20061373]
31. FOXP3 (Forkhead box protein P3) regulates transcription of [this gene product] [HTRIdb; PMID 20554955]
32. PML (Protein PML) represses transcription of [this gene product] [TRRUST; PMID 12080044]
33. REL (Proto-oncogene c-Rel) induces transcription of [this gene product] [ARACNe-GTEx, JASPAR, TRRUST, DoRothEA confidence A; PMID 11880364]
34. Transcription factors without a cited paper, each regulates transcription of [this gene product]: FOXL2 [TFe, DoRothEA confidence A]; NFKB2 [ARACNe-GTEx, KEGG, ReMap, DoRothEA confidence B]; RELB [ARACNe-GTEx, HOCOMOCO, KEGG, ReMap, DoRothEA confidence A]
35. hsa-miR-125a targets the mRNA of [this gene product] [miRTarBase; PMID 22550173, 26758190]
36. hsa-miR-125b targets the mRNA of [this gene product] [miRTarBase; PMID 22550173, 27637078]
37. hsa-miR-19a targets the mRNA of [this gene product] [miRTarBase; PMID 26367773]
38. hsa-miR-19b-3p targets the mRNA of [this gene product] [miRTarBase; PMID 27919278]
39. hsa-miR-23a-3p targets the mRNA of [this gene product] [miRTarBase; PMID 34201504]
40. hsa-miR-29a-3p targets the mRNA of [this gene product] [miRTarBase; PMID 21763284]
41. hsa-miR-605-5p targets the mRNA of [this gene product] [miRTarBase; PMID 31452243]
42. Small molecules without a cited paper, each acts on [this gene product]: 126941 [CancerDrugsDB]
43. Phosphorylation at Ser381 by IKBKB [PhosphoSite, Sparser; PMID 17709380, 21119682, 22343828, 22522061, 32512887, 33825941, 34966378]
44. Binding partners, no direction known: ARRDC3 [HuRI, IntAct; PMID 25416956, 32296183]; CAMK2B [Cui2007, Wang]; CASP8 [HINT, NetPath; PMID 19060883, 28574503, 20448643]; CCDC50 [HPRD, InnateDB, Lit-BM-17; PMID 18029035]; LAPTM5 [HINT, HPRD, Lit-BM-17, SPIKE; PMID 22733818, 15231748]; RNF11 [HINT, HPRD, Lit-BM-17, SPIKE; PMID 19131965, 15231748, 22507528, 23018911, 20599425]; RNF114 [HINT, Lit-BM-17; PMID 25165885, 33961781]; [this gene product] [DOMINO, HINT, HPRD, HuRI, InnateDB, IntAct, Lit-BM-17, NetPath; PMID 11389905, 15258597, 17961127, 18164316, 21095585, 23032187, 23463012, 25165885, 25502805, 27732584, 28244869, 30561431, 31534238, 8692885, 8797804, 25416956, 31515488, 32296183, 24008839, 10755617, 11390377, 20448643]; TNIP1 [BioGRID, DOMINO, HINT, HPRD, HuRI, InnateDB, IntAct, Lit-BM-17, SPIKE; PMID 12586352, 11389905, 10385526, 12965196, 16684768, 18029035, 25165885, 30561431, 34839354, 21988832, 25416956, 31515488, 32296183, 16713569, 20599425]; TNIP2 [BioGRID, DOMINO, HINT, HPRD, InnateDB, IntAct, Lit-BM-17, NetPath, SPIKE; PMID 11390377, 11389905, 10385526, 15169888, 18029035, 30561431, 21266526]; TRAF1 [CancerCellMap, HPRD, Lit-BM-17, NetPath, SPIKE; PMID 8692885, 25996949, 9928991, 16713569]; TRIM23 [HuRI, InnateDB, IntAct; PMID 25416956, 32296183]; UBB [DIP, HINT; PMID 26649818, 21095585, 27732584, 33961781]; UBC [BioGRID, DIP, HINT, InnateDB, Lit-BM-17; PMID 14748687, 17961127, 26649818, 15334086, 18029035, 19285159, 19373254, 20622874, 21095585, 22099304, 23032186, 23032187, 23827681, 27732584, 34839354]; YWHAB [HINT, HPRD, InnateDB, Lit-BM-17; PMID 18029035, 8702721, 19615732]; YWHAE [HPRD, Lit-BM-17; PMID 8702721, 21988832]; YWHAG [HINT, HPRD, IntAct, SPIKE; PMID 36931259, 8702721, 20936779]; YWHAH [HINT, HPRD, Lit-BM-17; PMID 36931259, 8702721, 9299557, 19615732]; YWHAZ [HINT, HPRD, Lit-BM-17, SPIKE; PMID 8702721, 9299557, 20936779, 21988832]; ZFAND5 [CancerCellMap, HPRD, NetPath; PMID 14754897]

Intercellular roles and location: intracellular
SIGNOR pathways: NF-KB Canonical
NetPath pathways: Tumor necrosis factor (TNF) alpha

Target: TNFAIP3
Identifier: P21580
Protein name: Tumor necrosis factor alpha-induced protein 3